pentagalloylglucose biosynthesis (MetaCyc pathway; reactions matched in BKMS-react)

- beta-glucogallin-tetrakisgalloylglucose O-galloyltransferase (EC 2.3.1.143): 1-O-galloyl-beta-D-glucose + 1,2,3,6-tetrakis-O-galloyl-beta-D-glucose = D-glucose + 1,2,3,4,6-pentakis-O-galloyl-beta-D-glucose
   note: natural substrates
   ids: KEGG R04498; MetaCyc 2.3.1.143-RXN; BRENDA BR44004
- beta-glucogallin O-galloyltransferase (EC 2.3.1.90): 2 1-O-galloyl-beta-D-glucose = D-glucose + 1-O,6-O-digalloyl-beta-D-glucose
   note: natural substrates
   ids: KEGG R00049; MetaCyc 2.3.1.90-RXN; BRENDA BR44093
-  (EC 2.3.1); beta-glucogallin O-galloyltransferase (EC 2.3.1.90): 1-O-galloyl-beta-D-glucose + 1,6-di-O-galloyl-beta-D-glucose = 1,2,6-tri-O-galloyl-beta-D-glucose + D-glucose
   note: natural substrates
   ids: MetaCyc RXN-8716; BRENDA BS321475
-  (EC 2.3.1): 1,2,6-trikis-O-galloyl-beta-D-glucose + 1-O-galloyl-beta-D-glucose = 1,2,3,6-tetrakis-O-galloyl-beta-D-glucose + D-glucopyranose
   note: natural substrates
   ids: MetaCyc RXN-8717
- gallate 1-beta-glucosyltransferase (EC 2.4.1.136); cinnamate beta-D-glucosyltransferase (EC 2.4.1.177) [Arabidopsis thaliana UGT84A1, UGT84A3, UGT84A4]: UDP-glucose + gallate = UDP + 1-galloyl-beta-D-glucose
   note: natural substrates
   ids: KEGG R03297; MetaCyc GALLATE-1-BETA-GLUCOSYLTRANSFERASE-RXN; BRENDA BR44155
-  (EC 2.3.1): 1-O,6-O-digalloyl-beta-D-glucose = 1,2,6-trikis-O-galloyl-beta-D-glucose + 6-O-galloylglucose
   note: natural substrates
   ids: MetaCyc RXN-8718
Gene names in square brackets are Swiss-Prot proteins with that EC number.